Organism: Chlorobaculum tepidum (strain ATCC 49652 / DSM 12025 / NBRC 103806 / TLS) (Chlorobium tepidum)

Sub-pathway: CoA from (R)-pantothenate
Step 1 of 5: Type III pantothenate kinase, gene coaX (CT1408), UniProt Q8KCK7, EC 2.7.1.33
  (R)-pantothenate + ATP = (R)-4'-phosphopantothenate + ADP + H(+) [RHEA:16373]
  Cofactors: NH4(+), K(+)
  Location: Cytoplasm
  Function: Catalyzes the phosphorylation of pantothenate (Pan), the first step in CoA biosynthesis.
  Evidence for the pathway: by sequence model
Step 4 of 5: Phosphopantetheine adenylyltransferase, gene coaD (CT0965), UniProt Q8KDS9, EC 2.7.7.3
  (R)-4'-phosphopantetheine + ATP + H(+) = 3'-dephospho-CoA + diphosphate [RHEA:19801]
  Cofactors: Mg(2+)
  Location: Cytoplasm
  Function: Reversibly transfers an adenylyl group from ATP to 4'-phosphopantetheine, yielding dephospho-CoA (dPCoA) and pyrophosphate.
  Evidence for the pathway: by sequence model
Step 5 of 5: Dephospho-CoA kinase, gene coaE (CT1209), UniProt Q8KD46, EC 2.7.1.24
  3'-dephospho-CoA + ATP = ADP + CoA + H(+) [RHEA:18245]
  Location: Cytoplasm
  Function: Catalyzes the phosphorylation of the 3'-hydroxyl group of dephosphocoenzyme A to form coenzyme A.
  Evidence for the pathway: by sequence model

Pathway: coenzyme A biosynthesis (cofactor biosynthesis) in Chlorobaculum tepidum (strain ATCC 49652 / DSM 12025 / NBRC 103806 / TLS) (Chlorobium tepidum).
